Organism: Bos taurus
Type: enzyme
EC: 1.14.11.-
General function: Involved in iron ion binding
Specific function: Prolyl 3-hydroxylase that catalyzes 3-hydroxylation of 'Pro-62' of small ribosomal subunit uS12 (RPS23), thereby regulating protein translation termination efficiency. Involved in stress granule formation.

## Associated metabolites
Iron

Protein: 2-oxoglutarate and iron-dependent oxygenase domain-containing protein 1 (gene OGFOD1, UniProt Q3MI03, BMDBP00673)